BAG4 (Homo sapiens): relations recorded in Comparative Toxicogenomics Database
Pathway Commons computed the links between genes from records about chemicals. Many just mean that two genes share a chemical or a treatment in the cited papers.

BAG4 has its expression controlled by INS [PMID 28628672].
BAG4 has its state changed by OGA.
BAG4 is affected by (-)-epigallocatechin 3-gallate [PMID 22079256]; 17beta-estradiol [PMID 22574217]; 3-isobutyl-1-methyl-7H-xanthine [PMID 28628672]; 4,4'-sulfonyldiphenol [PMID 28628672]; FR900359 [PMID 37730182]; acrylamide [PMID 32763439]; aflatoxin B1 [PMID 27153756]; amphotericin B [PMID 28534445]; benzo[a]pyrene [PMID 27901495]; beta-carotene [PMID 17034753]; bisphenol A [PMID 28628672]; bisphenol F [PMID 28628672]; caffeine [PMID 35688186]; calcium dichloride [PMID 25824407]; chlorpromazine [PMID 15924885]; cyclosporin A [PMID 20106945, 21632981]; dexamethasone [PMID 28628672]; doxorubicin [PMID 29803840]; enzyme inhibitor [PMID 23301498]; formaldehyde [PMID 20655997]; indometacin [PMID 28628672]; paraquat [PMID 18836921]; potassium chromate [PMID 22079256]; quercetin [PMID 21632981]; staurosporine [PMID 19352495].
BAG4 is affected by thimerosal [PMID 27188386]; valproic acid [PMID 23179753, 27188386].